Organism: Mus musculus

Receptors in cell-cell communication lists:
Casp3 (Caspase-3): listed by Ding 2016
Casp7 (Caspase-7): listed by Ding 2016

Ligand: Arhgdib
Protein name: Rho GDP-dissociation inhibitor 2